Text mining of the figure suggests these Homo sapiens genes: GLIPR2

Caption: Site of action of autophagy enhancer drugs. The normal secretory pathway traversed by wild-type α1-antitrypsin (AT) is shown at the bottom and then at the far right edge of the figure. α1-Antitrypsin Z (ATZ) aggregates (yellow) being degraded by autophagy are shown in the middle. ATZ monomers being degraded by the ubiquitin (Ub)-dependent proteasomal pathway are shown on the left. Carbamazepine enhances both proteasomal degradation and autophagic degradation. Based on the current data, other autophagy enhancers, including fluphenazine, pimozide, and rilmenidine, enhance autophagic degradation. Proautophagy peptide Tat-beclin-1 binds to GAPR-1 (Golgi-associated plant pathogenesis–related protein 1, which is a Golgi-associated autophagy inhibitor) and releases beclin-1 from Golgi, thereby increasing free beclin-1 in the cytoplasm to induce autophagy.
Paper: Targeting intracellular degradation pathways for treatment of liver disease caused by α1-antitrypsin deficiency. Yan Wang, et al. Pediatr Res. ;75(0):133-139. PMC4174576, F3
Pathway figure: Site of action of autophagy enhancer drugs
